Calcium Oxalate
Drosophila melanogaster, Comparative Toxicogenomics Database, MeSH D002129

Interactions in context:
- CAPAR protein affects the reaction [[[lead acetate results in increased abundance of Lead] which co-treated with Oxalic Acid] results in increased secretion of Calcium Oxalate] (PMID 39153536)
- CAPAR protein affects the reaction [Oxalic Acid results in increased secretion of Calcium Oxalate] (PMID 39153536)
- SPOCK protein alternative form affects the reaction [[[lead acetate results in increased abundance of Lead] which co-treated with Oxalic Acid] results in increased secretion of Calcium Oxalate] (PMID 39153536)
- SPOCK protein alternative form affects the reaction [Oxalic Acid results in increased secretion of Calcium Oxalate] (PMID 39153536)
